Pathway figure: Dual regulation of osteoclastogenesis and osteogenesis for osteoporosis therapy by iron oxide hydroxyapatite core/shell nanocomposites
Paper: Dual regulation of osteoclastogenesis and osteogenesis for osteoporosis therapy by iron oxide hydroxyapatite core/shell nanocomposites. Mengye Li, et al. Regen Biomater. 2021 Oct;8(5):rbab027. PMC8382288, S1
Automatic matches of the figure's words to Homo sapiens gene names (unchecked): TNFSF11, GTF2H1, SQSTM1, KHDRBS1, NUP62, DCTN4, TRAF6, TNFRSF11A, NFATC1, BTF3P11, TNFRSF11B, MSC, SLC25A37, PIK3CA, PIK3CB, PIK3CD, PIK3CG, PIK3R3, PIK3R4, PIK3R5, PIK3R6, PIK3R1, PIK3R2, AKT1, AKT2, AKT3, TGFB1, TGFB2, TGFB3, BMP2, BMP6, SMAD6, SMAD7, ATP2A2

Caption: Illustration of SPIO@15HA nanocomposites’ impacts on BMMs oriented osteoclastogenesis and MSCs oriented osteogenesis. After tail vein injection, SPIO@15HA nanocomposites were accumulated in bone marrow and affected the bone remodeling process by suppressing osteoclastogenesis and stimulating osteogenesis. SPIO@15HA blocks RANKL induced osteoclastogenesis of BMMs through p62 upregulation resulted deubiquitination of TRAF6 by over CYLD recruitment, thus leading to the signal transduction termination of RANKL activated pathway. SPIO@15HA also increases the expression of OPG by MSCs, which competitively inhibits RANKL/RANK combination. On the other side, TGF-β, PI3K-AKT signaling and calcium homeostasis related to osteogenic differentiation are activated in MSCs when interacting with SPIO@15HA nanocomposites
